MNXR145691: Mg-protoporphyrin IX magnesium-lyase

Reaction: protoporphyrin IX (MNXM1364476) + ATP (MNXM3) + Mg(2+) (MNXM653) + H2O (WATER) = ADP (MNXM40333) + Magnesium protoporphyrin (MNXM732750) + phosphate (MNXM9)
Not balanced or not checked.
Compounds:
- protoporphyrin IX (MNXM1364476; chebi:57306), C34H32N4O4, charge -2, SMILES C=CC1=C(C)C2=N/C1=C\C1=C(C)C(CCC(=O)[O-])=C(/C=C3\N=C(/C=C4\N/C(=C\2)C(C=C)=C4C)C(C)=C3CCC(=O)[O-])N1
- ATP (MNXM3; chebi:30616), C10H12N5O13P3, charge -4, SMILES NC1=NC=NC2=C1N=CN2[C@@H]1O[C@H](COP(=O)([O-])OP(=O)([O-])OP(=O)([O-])[O-])[C@@H](O)[C@H]1O
- Mg(2+) (MNXM653; chebi:18420), Mg, charge 2, SMILES [Mg+2]
- H2O (WATER; mnx:WATER), H2O, charge 0, SMILES [H]O[H]
- ADP (MNXM40333; chebi:456216), C10H12N5O10P2, charge -3, SMILES NC1=NC=NC2=C1N=CN2[C@@H]1O[C@H](COP(=O)([O-])OP(=O)([O-])[O-])[C@@H](O)[C@H]1O
- Magnesium protoporphyrin (MNXM732750; biggM:mppp9)
- phosphate (MNXM9; chebi:43474), HO4P, charge -2, SMILES [H]OP(=O)([O-])[O-]
EC numbers: 6.6.1.1 (magnesium chelatase)

The same reaction in each source database:
- BiGG MPML (Mg-protoporphyrin IX magnesium-lyase): ADP C10H12N5O10P2 + 3 H+ + Phosphate + Magnesium protoporphyrin = ATP C10H12N5O13P3 + H2O H2O + Magnesium + Protoporphyrin
- BiGG MPML_1 (Mg-protoporphyrin IX magnesium-lyase): ADP C10H12N5O10P2 + H+ + Magnesium protoporphyrin + Phosphate = ATP C10H12N5O13P3 + H2O H2O + Magnesium + Protoporphyrin
- BiGG MPML_h (Mg-protoporphyrin IX magnesium-lyase): ADP C10H12N5O10P2 + 3 H+ + Magnesium protoporphyrin + Phosphate = ATP C10H12N5O13P3 + H2O H2O + Magnesium + Protoporphyrin
